Pathway figure: Intrahepatic interplays among hepatocytes, non-parenchymal cells (NPC) and lymphocytes and illustration of antiviral and immunotherapeutic strategies
Paper: Therapeutic strategies for a functional cure of chronic hepatitis B virus infection. Jinhong Chang, et al. Acta Pharm Sin B. 2014 Aug;4(4):248-257. PMC4629125, Figure 1
Possible Homo sapiens genes, matched automatically to the figure's text: TLR3, MYD88, TIRAP, TBK1, IRF3, ATF2, IFNG, IFNGR2, IFNGR1, IFNAR1, IFNAR2, JAK1, JAK2, TYK2, IRF9

Caption: Schematic representation of intrahepatic interplays among hepatocytes, non-parenchymal cells (NPC) and lymphocytes and illustration of antiviral and immunotherapeutic strategies. HBV replication cycle in hepatocytes is illustrated herein and explained in details in text. HBV antigens from infected hepatocytes can be captured and cross-presented by liver-resident antigen-presentation cells, such as dendritic cells and Kupffer cells, to activate HBV-specific T lymphocytes that control HBV infection by either cytolytic kill or cytokine-mediated cure of infected hepatocytes. In addition, activation of TLRs in NPCs by their cognate ligands induces the production of type I IFNs, proinflammatory cytokines and chemokines. The type I IFNs bind to their receptors on hepatocytes to trigger JAK-STAT signaling pathway and induce the expression of ISGs, which limit HBV replication via inhibition of cccDNA transcription and encapsidation of HBV pgRNA. The molecular or cellular targets of the ten antiviral (Red cross with number) and immunotherapeutic (Green arrow with number) strategies currently used in clinic or under pre-clinical or clinical development for management of chronic hepatitis B are illustrated herein and explained in details in text and in the same numerical fashion.
